Candidate Homo sapiens genes, from OCR of the figure and alias matching: CLU, AKR1C4, C2, PTPN5

Caption: Overview of the modeling strategies in the metabolic engineering research. (A) Data from different sources are used to construct (B) the metabolic pathways that produces the substance of interest. (C) An appropriate computational modeling approach is used to simulate the pathway response to a given perturbation in silico. The simulation results are analyzed to identity key regulatory steps, such as bottlenecks, which will then be tested using data from different conditions (e.g. gene knockouts or different growth conditions) (figure adapted from ). (D) Finally, the model predictions are experimentally validated.
Paper: Systems biology approaches integrated with artificial intelligence for optimized metabolic engineering. Mohamed Helmy, et al. Metab Eng Commun. 2020 Dec;11:e00149. PMC7546651, F1
Pathway figure: Modeling strategies in the metabolic engineering research
